Reaction catalysed:
- Hydrolysis of 14-Ala-|-Leu-15 in insulin B chain and 413-Lys-|-Leu-414 in alpha-chain of fibrinogen
Cofactors recorded on its proteins: Zn(2+) (2)

Swiss-Prot proteins (2 in 2 organisms):
- Agkistrodon contortrix contortrix (Southern copperhead): P28891
- Macrovipera lebetinus (Levantine viper) (Vipera lebetina): P83255

This is EC 3.4.24.72, fibrolase.
Other names: fibrinolytic proteinase
Class: Hydrolases (EC 3.-.-.-) > Acting on peptide bonds (peptidases) (EC 3.4.-.-) > Metalloendopeptidases (EC 3.4.24.-)
Comments:
- Belongs to peptidase family M12.
